MNXR142741: DM C140mclPHA

Reaction: C14:0-Medium-chain length Polyhydroxyalkanoate. (MNXM8356) [side 1] = C14:0-Medium-chain length Polyhydroxyalkanoate. (MNXM8356) [side 2]
Mass and charge balanced. Transport between compartments.

The same reaction in each source database:
- BiGG DM_C140mclPHA_c (DM C140mclPHA): C14:0-Medium-chain length Polyhydroxyalkanoate. [model boundary] = C14:0-Medium-chain length Polyhydroxyalkanoate. [cytosol]
